Pyridoxal 5'-phosphate biosynthesis in Saccharolobus islandicus (strain Y.G.57.14 / Yellowstone #1) (Sulfolobus islandicus)

Class: Cofactor biosynthesis

Member: Pyridoxal 5'-phosphate synthase subunit PdxS, gene pdxS (YG5714_1563), UniProt C3NET6, EC 4.3.3.6
  aldehydo-D-ribose 5-phosphate + D-glyceraldehyde 3-phosphate + L-glutamine = pyridoxal 5'-phosphate + L-glutamate + phosphate + 3 H2O + H(+) [RHEA:31507]
  Function: Catalyzes the formation of pyridoxal 5'-phosphate from ribose 5-phosphate (RBP), glyceraldehyde 3-phosphate (G3P) and ammonia. The ammonia is provided by the PdxT subunit. Can also use ribulose 5-phosphate and dihydroxyacetone phosphate as substrates, resulting from enzyme-catalyzed isomerization of RBP and G3P, respectively.
  Evidence for the pathway: by sequence model
Member: Pyridoxal 5'-phosphate synthase subunit PdxT, gene pdxT (YG5714_1562), UniProt C3NET5, EC 4.3.3.6, 3.5.1.2
  aldehydo-D-ribose 5-phosphate + D-glyceraldehyde 3-phosphate + L-glutamine = pyridoxal 5'-phosphate + L-glutamate + phosphate + 3 H2O + H(+) [RHEA:31507]
  L-glutamine + H2O = L-glutamate + NH4(+) [RHEA:15889]
  Function: Catalyzes the hydrolysis of glutamine to glutamate and ammonia as part of the biosynthesis of pyridoxal 5'-phosphate. The resulting ammonia molecule is channeled to the active site of PdxS.
  Evidence for the pathway: by sequence model
